Candidate Homo sapiens genes, from OCR of the figure and alias matching: STAT3, TH, TRA, FAS, SHE, CP

Caption: IL-10 and IL-6 signaling pathways among 2,102 DEG due to IMI with Streptococcus uberis. Red denotes up-regulation and green down-regulation of the gene.
Paper: Gene network and pathway analysis of bovine mammary tissue challenged with Streptococcus uberis reveals induction of cell proliferation and inhibition of PPARγ signaling as potential mechanism for the negative relationships between immune response and lipid metabolism. Kasey M Moyes, et al. BMC Genomics. 2009;10:542-542. PMC2784807, F1
Pathway figure: IL-10 and IL-6 signaling pathways among 2,102 DEG due to IMI with Streptococcus uberis
